SBML model, repository matthiaskoenig/sbmlutils: FigS5B.ode

XPP model
This model was converted from XPP ode format to SBML using sbmlutils-0.1.5a6.
# XPP scripts for supplementary Figure S5B of # Maex R, Grinevich VP, Grinevich V, Budygin E, Bencherif M, Gutkin B (2014) # Understanding the role a7 nicotinic receptors play in dopamine efflux # in nucleus accumbens. ACS Chemical Neuroscience 5, 1032-1040. # # Here I want to implement the facilitation of the receptor # at very low (partial) agonist concentration, as described # by Smulders et al. (2005) and Prickaerts et al. (2012).
# The co-agonism of ACh and EVP occurs, however, at the # desensitization gate: hence co-binding of ACh and EVP # prevents desensitization of the a7 receptor.
# Naming conventions # # V_ = membrane voltage of (neuron or neuron population) # R_ = release of (transmitter) # C_ = concentration of (transmitter) # I_ = membrane current of (channel or receptor) # P_ = presynatic membrane current of (receptor) # tau_ = time-constant of # tmin_ = minimum value of time-constant of # tmax_ = maximum value of time-constant of # inf_ = steady-state value of # act_ = level of activation of (receptor) # des_ = level of desensitisation of (receptor) # w_ = weight of # EC50_ = halfmax concentration of steady-state response # Ktau_ = halfmax concentration of time-constant # stim_ = stimulation by
# glu = glutamate or glu-ergic neuron (population) # dop = dopamine or dopamine-ergic neuron (population) # gab = gaba or gaba-ergic neuron (population) # ach = acetylcholine # nic = nicotine # a7 = alpha7-type nicACh receptor # a4b2 = alpha4-beta2-type nicACh receptor # bas = basal #
# Units # time seconds # concentration micromolar
# Transfer functions (input-output) # sigmoid f(x) = 1/(1 + exp(-x)) # halfwave rectification hwr(x) = heav(x) * x # clipped at 0 and 1 clip(x) = (1 + (x-1) * (heav (1-x))) * heav(x) # Hill equation # Hill(x,K,n) = 1 / (1 + (K/x)^n) Hill(x,K,n) = x^n / (x^n + K^n) # competitive Hill compHill(x,y,z,wx,wy,wz,Kx,Ky,Kz,n) = \ (wx * x^n/(x^n + Kx^n * (1 + (y/Ky)^n + (z/Kz)^n))) + \ (wy * y^n/(y^n + Ky^n * (1 + (x/Kx)^n + (z/Kz)^n))) + \ (wz * z^n/(z^n + Kz^n * (1 + (x/Kx)^n + (y/Ky)^n))) # steady-state Hill function with cross-terms representing the effect of # the simultaneous binding of two different compounds, for instance ACh and EVP Hillcross(x,y,z,wx,wy,wz,Kx,Ky,Kz,n,fxy,fyz,fxz) = \ ((wx * (x/Kx)^n) + \ (wy * (y/Ky)^n) + \ (wz * (z/Kz)^n) + \ (fxy * (x/Kx) * (y/Ky)) + \ (fxz * (x/Kx) * (z/Kz)) + \ (fyz * (y/Kz) * (z/Kz))) / (1 + (z/Kz)^n + (x/Kx)^n + (y/Ky)^n + \ 2 * (z/Kz) + 2 * (x/Kx) + 2 * (y/Ky) + \ 2 * (x/Kx) * (y/Ky) + \ 2 * (x/Kx) * (z/Kz) + \ 2 * (y/Ky) * (z/Kz) ) # rectangular pulse rect_pulse(t,from,to,amp) = amp * (heav (t-from) - heav (t-to))
# THE MODEL
# We now have two neuron populations sharing inputs from # glu neurons (mostly a7-driven) and through a4b2 receptors. # The parameter coefficients r and s specify the balance # between these inputs.
par s=0.8,r=0.8
# the dynamics of the dopaminergic neuron population V_dop
V_dop' = (-V_dop - I_gab + hwr (I_basDop + s*I_glu + r*I_b2)) / tau_Vdop
par tau_Vdop=0.02,I_basDop=0.1 aux aux_hwr=hwr (I_basDop + s*I_glu + r*I_b2)
# the dynamics of the gaba-ergic neuron population V_gab
V_gab' = (-V_gab + hwr ((1-s)*I_glu + (1-r)*I_b2)) / tau_Vgab
par tau_Vgab=0.02
# the (stationary) glutamatergic input I_glu to dopamine (and GABA)neurons
I_glu = w_glu * clip (V_glu + P_glu)
par w_glu=1,V_glu=0.1
# the (varying) gaba-ergic input I_gab to dopamine neurons
I_gab = w_gab * clip (V_gab + I_basGab) aux auxI_gab=I_gab
par w_gab=1.5 par I_basGab=-0.05 aux auxI_gab=I_gab
# the presynaptic facilitation of glu input to dopamine (and GABA) neurons
P_glu = P_a7
# the dynamics of presynaptic a7 receptors (same single variable for # glu inputs to dopamine cells in VTA and medium spiny neurons in striatum)
P_a7 = act_a7 * (1 - des_a7)
aux auxP_a7=P_a7 aux auxact_a7=act_a7 aux auxsen_a7=1-des_a7
# /* activation of alpha7 */
act_a7' = (- act_a7 + inf_actA7) / tau_actA7
inf_actA7 = Hillcross(C_ach + C_chol, C_nic, C_agA7, \ 1.0, w_actNicA7, w_actAgA7, \ EC50_A7ach, EC50_A7nic, EC50_A7ag, Hill_actA7, \ 0, 0, crossactA7) par crossactA7=0
aux ainf_actA7=inf_actA7
par EC50_A7=80 par EC50_A7ach=68 par EC50_A7nic=13 par Hill_actA7=1.73 par EC50_A7ag=0.3 par w_actNicA7=0.8 par w_actAgA7=0.3 par tau_actA7=0.005
# /* desensitisation of alpha7 */
des_a7' = (- des_a7 + inf_desA7) / tau_desA7
inf_desA7 = Hillcross(C_ach + C_chol, C_nic, C_agA7, \ 1, 1, 1, \ IC50_A7ach, IC50_A7nic, IC50_A7ag, Hill_desA7, \ 0, 0, -crosssenA7)
# this parameter causes the response amplification by co-agonism par crosssenA7=0
aux ainf_desA7=inf_desA7
par IC50_A7ach=1.3 par IC50_A7nic=1.3 par IC50_A7ag=0.002 par Hill_desA7=2
tau_desA7 = tmin_desA7 + \ tmax_desA7 * (1 - inf_desA7)
aux aux_tdA7=tau_desA7
par tmin_desA7=0.05 par tmax_desA7=120
# the dynamics of somatic a4b2 receptors on the soma/dendrite of dopamine neurons
I_b2 = act_b2 * (1 - des_b2)
aux auxI_b2=I_b2 aux auxact_b2=act_b2 aux auxsen_b2=1-des_b2
# /* activation of alpha4beta2 */
act_b2' = (- act_b2 + inf_actB2) / tau_actB2
inf_actB2 = compHill(C_ach, C_nic, C_agB2, \ 1, w_actNicB2, w_actAgB2, \ EC50_B2ach, EC50_B2nic, EC50_B2ag, Hill_actB2)
par EC50_actB2=30 par EC50_B2ach=30 par EC50_B2ag=30 par EC50_B2nic=0.23 par Hill_actB2=1.05 par w_actNicB2=2 par w_actAgB2=1 par tau_actB2=0.005
# /* desensitisation */
des_b2' = (- des_b2 + inf_desB2) / tau_desB2
inf_desB2 = Hill (C_nic + C_agB2, EC50_desB2, Hill_desB2)
tau_desB2 = tmin_desB2 + \ tmax_desB2 * Hill (Ktau_desB2, C_nic + C_agB2, Htau_desB2) aux aux_tdB2=tau_desB2
par EC50_desB2=0.061 par Hill_desB2=0.5 par tmin_desB2=0.5 par tmax_desB2=600 par Ktau_desB2=0.11 par Htau_desB2=3
# the dynamics of dopamine release AND RE-UPTAKE
R_dop' = (C_basDop * (1 + (V_dop-ss_Vdop) / ss_Vdop) - R_dop) / tau_Rdop - R_dop * Vmax_Rdop / (R_dop + EC50_Rdop)
par tau_Rdop=0.2,P_a7bas=0.01 # the assumed basal DA production, denotated C_basDop, in the absence of re-uptake par C_basDop=0.1 # the following values are from Chen and Budygin 2007 par Vmax_Rdop=1.3 par EC50_Rdop=0.2
# the physiological (ach) and pharmacological (nic) stimuli
# /* acetylcoline HERE I USE CHOLINE BECAUSE THIS SELECTIVELY ACTIVATES THE A7s */
stim_chol = bas_chol + rect_pulse (t, 1, 10, dose_chol) + rect_pulse (t, 31, 35, dose_chol) \ + rect_pulse (t, 61, 65, dose_chol) \ + rect_pulse (t, 91, 95, dose_chol) \ + rect_pulse (t, 121, 125, dose_chol) \ + rect_pulse (t, 151, 155, dose_chol) \ + rect_pulse (t, 181, 185, dose_chol) \ + rect_pulse (t, 211, 215, dose_chol) \ + rect_pulse (t, 241, 245, dose_chol) \ + rect_pulse (t, 271, 275, dose_chol) \ + rect_pulse (t, 301, 305, dose_chol) \ + rect_pulse (t, 331, 335, dose_chol) \ + rect_pulse (t, 361, 365, dose_chol) \ + rect_pulse (t, 391, 395, dose_chol) \ + rect_pulse (t, 421, 425, dose_chol) \ + rect_pulse (t, 481, 485, dose_chol) \ + rect_pulse (t, 541, 545, dose_chol) \ + rect_pulse (t, 571, 575, dose_chol) \ + rect_pulse (t, 601, 605, dose_chol) \ + rect_pulse (t, 631, 635, dose_chol)
C_chol' = (-C_chol + stim_chol) / 1
par bas_chol=0 par dose_chol=60 par C_ach = 0 par bas_ACh=0
# /* nicotine */ stim_nic = bas_nic + rect_pulse (t, 66, 67, dose_Nic)
par dose_Nic=0
# we now simulate an alpha function as a second-order ode # the alpha-function is area normalized # to calculate its peak, take amplitude and divide by 10*e
C_nic_nic' = (-C_nic_nic + stim_nic)/tau1_nic C_nic' = (-C_nic + C_nic_nic)/tau2_nic
par tau1_nic=10,tau2_nic=10,bas_nic=0
# /* alpha7 agonist */ stim_a7 = rect_pulse (t, 170, 510, dose_Aga7)
# THIS IS FOR THE UPPER PANEL OF FIG. S5B, low EVP concentration # FOR THE LOWER PANEL USE 0.03 par dose_Aga7=0.003 # par dose_Aga7=0.03
C_agA7A7' = (-C_agA7A7 + stim_a7) / tau1_agA7 C_agA7' = (-C_agA7 + C_agA7A7) / tau2_agA7
par tau1_agA7=10,tau2_agA7=10
# /* alpha4 beta2 agonist */ stim_b2 = rect_pulse (t, 60, 61, 0) C_agB2' = (-C_agB2 + stim_b2) / tau_agB2
par tau_agB2=10
# /* calculating the steady-states (in reverse order) */ ss_Ib2 = compHill( bas_ach, 0, 0, \ 1, w_actNicB2, w_actAgB2, \ EC50_B2ach, EC50_B2nic, EC50_B2ag, Hill_actB2) ss_Pa7 = compHill( bas_ach + bas_chol, 0, 0, \ 1, w_actNicA7, w_actAgA7, \ EC50_A7ach, EC50_A7nic, EC50_A7ag, Hill_actA7) ss_Pglu = ss_Pa7 ss_Iglu = w_glu * clip (V_glu + ss_Pglu) ss_Vgab = hwr ((1-s)*ss_Iglu + (1-r)*ss_Ib2) ss_Igab = w_gab * clip (ss_Vgab + I_basGab) ss_Vdop = - ss_Igab + hwr (I_basDop + s*ss_Iglu + r*ss_Ib2) # aux auxss_Vdop=ss_Vdop
# the initial conditions act_a7(0)=0 des_a7(0)=0 act_b2(0)=0 des_b2(0)=0 V_dop(0)=0 V_gab(0)=0 C_nic(0)=bas_nic C_nic_nic(0)=bas_nic
# the numerical parameters @ MAXSTOR=500000 @ BOUNDS=1e+8 @ DT=0.005 @ TOTAL=700 @ xlo=0 @ xhi=700 @ ylo=0 @ yhi=0.1 @ METHOD=rk @ NJMP=200 @ YP=auxP_a7
done
This file has been produced by sbmlutils.
Copyright © 2017 Matthias Koenig
Redistribution and use of any part of this model, with or without modification, are permitted provided that the following conditions are met:
Redi


Rules and equations
- d(V_dop)/dt = (-V_dop - I_gab + hwr(I_basDop + s * I_glu + r * I_b2)) / tau_Vdop
- d(V_gab)/dt = (-V_gab + hwr((1 - s) * I_glu + (1 - r) * I_b2)) / tau_Vgab
- d(act_a7)/dt = (-act_a7 + inf_actA7) / tau_actA7
- d(des_a7)/dt = (-des_a7 + inf_desA7) / tau_desA7
- d(act_b2)/dt = (-act_b2 + inf_actB2) / tau_actB2
- d(des_b2)/dt = (-des_b2 + inf_desB2) / tau_desB2
- d(R_dop)/dt = (C_basDop * (1 + (V_dop - ss_Vdop) / ss_Vdop) - R_dop) / tau_Rdop - R_dop * Vmax_Rdop / (R_dop + EC50_Rdop)
- d(C_chol)/dt = (-C_chol + stim_chol) / 1
- d(C_nic_nic)/dt = (-C_nic_nic + stim_nic) / tau1_nic
- d(C_nic)/dt = (-C_nic + C_nic_nic) / tau2_nic
- d(C_agA7A7)/dt = (-C_agA7A7 + stim_a7) / tau1_agA7
- d(C_agA7)/dt = (-C_agA7 + C_agA7A7) / tau2_agA7
- d(C_agB2)/dt = (-C_agB2 + stim_b2) / tau_agB2
- aux_hwr = hwr(I_basDop + s * I_glu + r * I_b2)
- I_glu = w_glu * clip(V_glu + P_glu)
- I_gab = w_gab * clip(V_gab + I_basGab)
- auxI_gab = I_gab
- P_glu = P_a7
- P_a7 = act_a7 * (1 - des_a7)
- auxP_a7 = P_a7
- auxact_a7 = act_a7
- auxsen_a7 = 1 - des_a7
- inf_actA7 = Hillcross(C_ach + C_chol, C_nic, C_agA7, 1, w_actNicA7, w_actAgA7, EC50_A7ach, EC50_A7nic, EC50_A7ag, Hill_actA7, 0, 0, crossactA7)
- ainf_actA7 = inf_actA7
- inf_desA7 = Hillcross(C_ach + C_chol, C_nic, C_agA7, 1, 1, 1, IC50_A7ach, IC50_A7nic, IC50_A7ag, Hill_desA7, 0, 0, -crosssenA7)
- ainf_desA7 = inf_desA7
- tau_desA7 = tmin_desA7 + tmax_desA7 * (1 - inf_desA7)
- aux_tdA7 = tau_desA7
- I_b2 = act_b2 * (1 - des_b2)
- auxI_b2 = I_b2
- auxact_b2 = act_b2
- auxsen_b2 = 1 - des_b2
- inf_actB2 = compHill(C_ach, C_nic, C_agB2, 1, w_actNicB2, w_actAgB2, EC50_B2ach, EC50_B2nic, EC50_B2ag, Hill_actB2)
- inf_desB2 = Hill(C_nic + C_agB2, EC50_desB2, Hill_desB2)
- tau_desB2 = tmin_desB2 + tmax_desB2 * Hill(Ktau_desB2, C_nic + C_agB2, Htau_desB2)
- aux_tdB2 = tau_desB2
- stim_chol = bas_chol + rect_pulse(t, 1, 10, dose_chol) + rect_pulse(t, 31, 35, dose_chol) + rect_pulse(t, 61, 65, dose_chol) + rect_pulse(t, 91, 95, dose_chol) + rect_pulse(t, 121, 125, dose_chol) + rect_pulse(t, 151, 155, dose_chol) + rect_pulse(t, 181, 185, dose_chol) + rect_pulse(t, 211, 215, dose_chol) + rect_pulse(t, 241, 245, dose_chol) + rect_pulse(t, 271, 275, dose_chol) + rect_pulse(t, 301, 305, dose_chol) + rect_pulse(t, 331, 335, dose_chol) + rect_pulse(t, 361, 365, dose_chol) + rect_pulse(t, 391, 395, dose_chol) + rect_pulse(t, 421, 425, dose_chol) + rect_pulse(t, 481, 485, dose_chol) + rect_pulse(t, 541, 545, dose_chol) + rect_pulse(t, 571, 575, dose_chol) + rect_pulse(t, 601, 605, dose_chol) + rect_pulse(t, 631, 635, dose_chol)
- stim_nic = bas_nic + rect_pulse(t, 66, 67, dose_Nic)
- stim_a7 = rect_pulse(t, 170, 510, dose_Aga7)
- stim_b2 = rect_pulse(t, 60, 61, 0)
- ss_Ib2 = compHill(bas_ach, 0, 0, 1, w_actNicB2, w_actAgB2, EC50_B2ach, EC50_B2nic, EC50_B2ag, Hill_actB2)
- ss_Pa7 = compHill(bas_ach + bas_chol, 0, 0, 1, w_actNicA7, w_actAgA7, EC50_A7ach, EC50_A7nic, EC50_A7ag, Hill_actA7)
- ss_Pglu = ss_Pa7
- ss_Iglu = w_glu * clip(V_glu + ss_Pglu)
- ss_Vgab = hwr((1 - s) * ss_Iglu + (1 - r) * ss_Ib2)
- ss_Igab = w_gab * clip(ss_Vgab + I_basGab)
- ss_Vdop = -ss_Igab + hwr(I_basDop + s * ss_Iglu + r * ss_Ib2)
- t = time

Functions
- max(x, y) = {x if x > y; otherwise y}
- min(x, y) = {x if x < y; otherwise y}
- heav(x) = {0 if x < 0; 0.5 if x = 0; 1 if x > 0}
- mod(x, y) = {x - y * ceiling(x / y) if x < 0 xor y < 0; otherwise x - y * floor(x / y)}
- f(x) = 1 / (1 + exp(-x))
- hwr(x) = heav(x) * x
- clip(x) = (1 + (x - 1) * heav(1 - x)) * heav(x)
- Hill(x, K, n) = x^n / (x^n + K^n)
- compHill(x, y, z, wx, wy, wz, Kx, Ky, Kz, n) = wx * x^n / (x^n + Kx^n * (1 + (y / Ky)^n + (z / Kz)^n)) + wy * y^n / (y^n + Ky^n * (1 + (x / Kx)^n + (z / Kz)^n)) + wz * z^n / (z^n + Kz^n * (1 + (x / Kx)^n + (y / Ky)^n))
- Hillcross(x, y, z, wx, wy, wz, Kx, Ky, Kz, n, fxy, fyz, fxz) = (wx * (x / Kx)^n + wy * (y / Ky)^n + wz * (z / Kz)^n + fxy * x / Kx * y / Ky + fxz * x / Kx * z / Kz + fyz * y / Kz * z / Kz) / (1 + (z / Kz)^n + (x / Kx)^n + (y / Ky)^n + 2 * z / Kz + 2 * x / Kx + 2 * y / Ky + 2 * x / Kx * y / Ky + 2 * x / Kx * z / Kz + 2 * y / Ky * z / Kz)
- rect_pulse(t, from, to, amp) = amp * (heav(t - from) - heav(t - to))

Parameters
s = 0.8; r = 0.8; tau_Vdop = 0.02; I_basDop = 0.1; tau_Vgab = 0.02; w_glu = 1; V_glu = 0.1; w_gab = 1.5; I_basGab = -0.05; crossactA7 = 0; EC50_A7 = 80; EC50_A7ach = 68
EC50_A7nic = 13; Hill_actA7 = 1.73; EC50_A7ag = 0.3; w_actNicA7 = 0.8; w_actAgA7 = 0.3; tau_actA7 = 0.005; crosssenA7 = 0; IC50_A7ach = 1.3; IC50_A7nic = 1.3; IC50_A7ag = 0.002; Hill_desA7 = 2; tmin_desA7 = 0.05
tmax_desA7 = 120; EC50_actB2 = 30; EC50_B2ach = 30; EC50_B2ag = 30; EC50_B2nic = 0.23; Hill_actB2 = 1.05; w_actNicB2 = 2; w_actAgB2 = 1; tau_actB2 = 0.005; EC50_desB2 = 0.061; Hill_desB2 = 0.5; tmin_desB2 = 0.5
tmax_desB2 = 600; Ktau_desB2 = 0.11; Htau_desB2 = 3; tau_Rdop = 0.2; P_a7bas = 0.01; C_basDop = 0.1; Vmax_Rdop = 1.3; EC50_Rdop = 0.2; bas_chol = 0; dose_chol = 60; C_ach = 0; bas_ACh = 0
dose_Nic = 0; tau1_nic = 10; tau2_nic = 10; bas_nic = 0; dose_Aga7 = 0.003; tau1_agA7 = 10; tau2_agA7 = 10; tau_agB2 = 10; act_a7 = 0; des_a7 = 0; act_b2 = 0; des_b2 = 0
V_dop = 0; V_gab = 0; C_nic = 0; C_nic_nic = 0; R_dop = 0; C_chol = 0; C_agA7A7 = 0; C_agA7 = 0; C_agB2 = 0

Initial assignments
- C_nic = bas_nic
- C_nic_nic = bas_nic